Text mining of the figure suggests these Homo sapiens genes: BDNF, MTOR, EGR1, DUSP1, ARC

Caption: Model summarizing the functional relationship between Rab5-Rab11 GTPases and BDNF/TrkB-mediated CREB transcriptional regulation. In the plasma membrane, BDNF binds TrkB, promoting its activation and internalization in Rab5-positive early endosomes (in green) in dendrites () and somas of hippocampal neurons. From early endosomes, receptors are sorted to Rab11-positive recycling endosomes (in blue) or to late endosomes/lysosomes for degradation (data not shown). TrkB increases the activity of both Rab5 and Rab11 GTPases (; ), in addition to classical signaling pathways such as PI3K–Akt–mTor (in light yellow) and MAPK/Erk1/2 (in orange). The activity of Rab5 and Rab11 was required for the long-lasting activation of Akt and Erk1/2. Interestingly, reducing the activity of Rab5 diminished the levels of the endogenous Rab11 protein. Consistent with these results, the inhibition of Rab5 activity resulted in severe downregulation of Erk1/2 activation, positioning Rab5 activity upstream of Rab11 and long-lasting Erk1/2 activity. Erk1/2 was required for CREB phosphorylation in the nucleus (in pink), and reducing the activity of both Rab5 and Rab11 blocked CREB phosphorylation. Finally, blocking Rab11 activity reduced early-gene transcriptional regulation mediated by BDNF. Akt activation by BDNF may contribute to Rab5-Rab11-mediated CREB nuclear phosphorylation by increasing the protein levels of both Rab5 and Rab11 GTPases () and thus support a positive feedback loop for intracellular BDNF/TrkB signaling. Overall, our data support a role for somatic Rab11 recycling endosomes as an integrator of intracellular signaling mediated by BDNF/TrkB signaling endosomes and leading to transcriptional changes. Created with https://biorender.com.
Paper: The Rab5–Rab11 Endosomal Pathway is Required for BDNF-Induced CREB Transcriptional Regulation in Hippocampal Neurons. Andrés González-Gutiérrez, et al. J Neurosci. 2020 Oct 14;40(42):8042-8054. PMC7574648, Figure 7
Pathway figure: Model summarizing the functional relationship between Rab5-Rab11 GTPases and BDNF/TrkB-mediated CREB transcriptional regulation
